EC 1.5.3.1: sarcosine oxidase (BRENDA) (part 1 of 4)
Reaction: sarcosine + H2O + O2 = glycine + formaldehyde + H2O2
Class: Oxidoreductases > Acting on the CH-NH group of donors > With oxygen as acceptor
Synonyms: L-pipecolate oxidase, L-pipecolic acid oxidase, monomeric sarcosine oxidase, MSOX, oxidase, sarcosine, PSO, sarcosine: O2 oxidoreductase, SO, SO-U96, SOX
BRENDA pathways: creatinine degradation
KEGG pathways: Glycine, serine and threonine metabolism
MetaCyc pathways: creatinine degradation I; creatinine degradation II; glycine betaine degradation I

Protein:
- Paenarthrobacter ureafaciens, Pseudomonas sp., Corynebacterium sp., Bacillus sp. (in: Bacteria), Mus musculus, Arthrobacter sp., Stenotrophomonas maltophilia, Corynebacterium sp. U-96, Thermomicrobium roseum, Thermomicrobium roseum DSM 5159 [Ogushi 1988, Patek 1972, Hayashi 1984, Shinabarger 1986, Kvalnes-Krick 1987, Wagner 1999, Trickey 1999, Ichikawa 1997, Chikayama 2000, Nishiya 2000, Chlumsky 1993, Zhao 2002a, Nishiya 1996, Nishiya 1995, Harris 2000, Zhao 2000, Wagner 2000b, Eschenbrenner 2001, Mukouyama 2002, Mukouyama 2004, Ida 2005a, Zhao 2005, Hassan-Abdallah 2005, Hassan-Abdallah 2006, Chen 2006]
- further papers [Hynson 2006, Hassan-Abdallah 2008a, Zhao 2008, Saito 2007, Moriguchi 2010, Pundir 2011, Saito 2012, Rebelo 2014, Tong 2016, Bucci 2016, Xin 2016, Kumar 2017, Ida 2005b, Hayashi 1980b, Jorns 1985, Hayashi 1983c, Wang 2018]
- B-0618; Bacillus sp. (in: Bacteria), Bacillus sp. (in: Bacteria) B-0618 [Matsuda 1987]
- J5, J11; Arthrobacter sp., Arthrobacter sp. J5 J11 [Kim 1986]
- KB210-8SY; Streptomyces sp., Streptomyces sp. KB210-8SY [Inouye 1987]
- M-1; Cylindrocarpon didymum, Cylindrocarpon didymum M-1 [Mori 1980]
- NS-129; Bacillus sp. (in: Bacteria) [Nagata 2005]
- P-1; Corynebacterium sp. [Kvalnes-Krick 1986]
- U-96; Corynebacterium sp. [Schuman Jorns 1985, Suzuki 1981, Hayashi 1980a, Hayashi 1983a, Hayashi 1983b, Kawamura-Konishi 1987]
- basonym Alcaligenes denitrificans; Achromobacter denitrificans [Kim 1987, Kim 1986]
- chinese hamster; Cricetulus griseus [Chikayama 2000]
- genes TK0116 and TK0117; Thermococcus kodakarensis [Lee 2012]
- isolated from soil; Bacillus sp. (in: Bacteria), Bacillus sp. (in: Bacteria) BSD-8 [Liu 2010]
- straight gram-negative rod; Bacteria [Frisell 1971]
- Q6ITC6; Bacillus sp. BSD-8, Bacillus sp. (in: Bacteria), Bacillus sp. (in: Bacteria) BSD-8 [Rebelo 2014, Pietra 2015, Riedel 2013, Tong 2014, Tong 2013, Tong 2015]
- Q6ITC6 (expression in Escherichia coli); Bacillus sp. (in: Bacteria), Bacillus sp. (in: Bacteria) BSD-8 [Guo 2006]
- soxA (P40859); Bacillus sp. (in: Bacteria), Bacillus sp. (in: Bacteria) B-0618, Bacillus sp. B-0618 [Zhao 2002b, Wagner 2000a, Zhao 2006, Hassan-Abdallah 2008b, Jorns 2010, Abe 2017, Shoji 2020]
- soxA (Q50LF0), soxB (Q50LF2), soxD (Q50LF1), soxG (Q50LE9) (Q50LF0: subunit alpha, Q50LF2: subunit beta, Q50LF1: subunit delta, Q50LE9: subunit gamma); Corynebacterium sp. U-96 [Watanabe 2015]
- soxA (Q50LF0), soxB (Q50LF2), soxG (Q50LE9), soxD (Q50LF1) (subunits alpha, beta, gamma, and delta); Corynebacterium sp. U-96 [Lahham 2021]
- trd_1773 (B9L163); Thermomicrobium roseum, Thermomicrobium roseum DSM 5159 [Zheng 2018, Xin 2019]

Reaction and mechanism:
- sarcosine + H2O + O2 = glycine + formaldehyde + H2O2 (L-proline is the ionizable group in the ES complex. Y317 may play a role in substrate activation and optimizing of binding); Bacillus sp. (in: Bacteria) [Zhao 2005]
- sarcosine + H2O + O2 = glycine + formaldehyde + H2O2 (enzyme forms a charge-transfer Michaelis complex with sarcosine, kinetics of formation of the Michaelis charge transfer complex can be directly monitored at 5°C. No redox intermediate is detectable during sarcosine oxidation); Bacillus sp. (in: Bacteria) [Zhao 2006]
- sarcosine + H2O + O2 = glycine + formaldehyde + H2O2 (mechanism); Corynebacterium sp., Bacillus sp. (in: Bacteria) [Kawamura-Konishi 1987, Chlumsky 1993, Zhao 2000]
- sarcosine + H2O + O2 = glycine + formaldehyde + H2O2 (mechanism suggested); Bacillus sp. (in: Bacteria), Corynebacterium sp. U-96 [Hassan-Abdallah 2008b, Zhao 2008, Saito 2007]
- sarcosine + H2O + O2 = glycine + formaldehyde + H2O2 (modified ping-pong-mechanism in which oxygen reacts with EredP prior to the dissociation of the imino acid product); Bacillus sp. (in: Bacteria) [Wagner 2000b]
- sarcosine + H2O + O2 = glycine + formaldehyde + H2O2 (molecular dynamics investigation by random acceleration molecular dynamics simulations with an ensemble made of the bacterial monomeric sarcosine oxidase (2GF3), O2, and the inhibitor furoic acid to mimic sarcosine); Bacillus sp. BSD-8 [Pietra 2015]
- sarcosine + H2O + O2 = glycine + formaldehyde + H2O2 (molecular dynamics simulation study for the heterotetrameric sarcosine oxidase-dimethylglycine complex gives insight to understand the dynamics of the enzyme. A cluster analysis on the small rectangular cells with high water probabilities results in the detection of eleven water channels. CH1, CH2, CH3, and CH4 correspond to the tunnels from the large cavity in the previous study. CH6, CH7, and the combined CH8 and CH9 are narrow channels from the large cavity. CH5 and the combined CH10 and CH11 are not connected with the cavity. No permeation of water molecules between the channels is found except in the combined channels. The results of the present analysis are consistent with the selective transport hypothesis); Corynebacterium sp. U-96 [Watanabe 2015]
- sarcosine + H2O + O2 = glycine + formaldehyde + H2O2 (ping-pong bi-bi mechanism); Corynebacterium sp. [Hayashi 1983b]
- sarcosine + H2O + O2 = glycine + formaldehyde + H2O2 (the simulation method of Markovian milestoning molecular dynamics simulations is used to compute the entry and exit kinetics of O2 in the enzyme. The rate of flavin oxidation by O2 is likely not strongly limited by diffusion from the solvent to the active site. The predicted faster entry and slower exit of O2 for the bound state indicate a longer residence time within the enzyme, increasing the likelihood of collisions with the flavin isoalloxazine ring, a step required for reduction of molecular O2 and subsequent reoxidation of the flavin); Bacillus sp. (in: Bacteria) [Bucci 2016]
- sarcosine + H2O + O2 = glycine + formaldehyde + H2O2 mechanism; Corynebacterium sp., Bacillus sp. (in: Bacteria), Arthrobacter sp. [Hayashi 1984, Zhao 2002a, Harris 2000]

Natural substrates and products:
- heterotetrameric sarcosine oxidase is a flavoprotein that catalyses the oxidative demethylation of sarcosine to generate glycine, hydrogen peroxide and formaldehyde or 5,10-methylenetetrahydrofolate, depending on the availability of tetrahydrofolate. The amine proton of sarcosine is transferred to the unprotonated Lys residue in the enzyme-substrate complex; Corynebacterium sp. [Saito 2012]
- sarcosine + 5,6,7,8-tetrahydrofolate + O2 -> glycine + formaldehyde + H2O2; Corynebacterium sp. U-96 [Lahham 2021, Ida 2005b, Jorns 1985]
- sarcosine + H2O + O2 -> ? (involved in creatinine catabolism); Streptomyces sp., Streptomyces sp. KB210-8SY, Arthrobacter sp., Achromobacter denitrificans, Arthrobacter sp. J5 J11 [Inouye 1987, Kim 1986]
- sarcosine + H2O + O2 -> ? (involved in glyphosate catabolism); Pseudomonas sp. [Shinabarger 1986]
- sarcosine + H2O + O2 -> ? (sarcosine degradation when sarcosine is sole source of carbon, nitrogen and energy); Bacteria [Frisell 1971]
- sarcosine + H2O + O2 -> glycine + formaldehyde + H2O2; Bacillus sp. (in: Bacteria), Bacillus sp. (in: Bacteria) BSD-8, Thermococcus kodakarensis, Arthrobacter sp., Corynebacterium sp. U-96, Bacillus sp. BSD-8 [Liu 2010, Lee 2012, Pundir 2011, Watanabe 2015, Riedel 2013, Tong 2014, Hayashi 1980b, Hayashi 1983c]
- sarcosine + H2O2 + O2 -> glycine + formaldehyde + H2O2; Bacillus sp. (in: Bacteria) [Rebelo 2014]
- sarcosine + O2 + H2O -> formaldehyde + glycine + H2O2; Bacillus sp. (in: Bacteria), Corynebacterium sp. U-96 [Hassan-Abdallah 2008b, Zhao 2008, Saito 2007]

Substrates and products:
- also oxidizes other amino acids containing a secondary amino group e.g. L-proline, and N-methyl-L-alanine; Bacillus sp. (in: Bacteria) [Hassan-Abdallah 2008b]
- betaine; Achromobacter denitrificans [Kim 1987]
- dimethylglycine; Achromobacter denitrificans [Kim 1987]
- flavin and cytochromes of the c and b or o type function as electron carriers; Bacteria [Frisell 1971]
- no substrate: choline,betaine, dimethylglycine and N-methyl amino acids; Cylindrocarpon didymum, Cylindrocarpon didymum M-1 [Mori 1980]
- not: beta-alanine, N-methylalanine, 1,3-dimethylurea, 1-methylguanidine, methoxyacetate, creatine, creatinine; Bacillus sp. (in: Bacteria), Bacillus sp. (in: Bacteria) B-0618 [Matsuda 1987]
- the alpha subunit shows sarcosine oxidase and L-proline dehydrogenase activity, while the beta subunit displays both sarcosine oxidase and L-proline dehydrogenase activity, but not NADH dehydrogenase activity, measurement of L-proline dehydrogenase activity with 2,6-dichloroindophenol as cofactor. Dye-linked NADH dehydrogenase activity is assayed with NADH, FAD and 2,6-dichloroindophenol; Thermococcus kodakarensis [Lee 2012]
- very specific for oxygen as acceptor, oxygen can be replaced by 2,6-dichlorophenolindophenol, phenazine methosulfate, ferricyanide, much smaller Vmax/Km values than for O2; Corynebacterium sp. [Suzuki 1981]
- 2-isopropyl-4-(methylaminomethyl)thiazole + O2 + H2O -> formaldehyde + 2-isopropyl-4-(aminomethyl)thiazole + H2O2; Thermomicrobium roseum, Thermomicrobium roseum DSM 5159 [Xin 2019]
- 4-(ethylaminomethyl)pyridine + O2 + H2O -> acetaldehyde + 4-(aminomethyl) pyridine + H2O2; Thermomicrobium roseum, Thermomicrobium roseum DSM 5159 [Xin 2019]
- L-proline + O2 + H2O -> ? + H2O2; Thermomicrobium roseum [Xin 2019]
- L-proline + O2 + H2O <=> ? (less than 1% the rate of sarcosine); Bacillus sp. (in: Bacteria) [Wagner 2000b]
- N-ethylglycine + O2 + H2O -> acetaldehyde + glycine + H2O2; Corynebacterium sp. [Suzuki 1981]
- N-methyl-D-proline + O2 + H2O -> formaldehyde + D-proline + H2O2; Thermomicrobium roseum [Xin 2019]
- N-methyl-DL-alanine + O2 + H2O -> formaldehyde + DL-alanine + H2O2; Streptomyces sp., Streptomyces sp. KB210-8SY, Paenarthrobacter ureafaciens, Bacillus sp. (in: Bacteria), Bacillus sp. (in: Bacteria) B-0618, Achromobacter denitrificans, Corynebacterium sp. [Inouye 1987, Ogushi 1988, Matsuda 1987, Kim 1987, Suzuki 1981, Wagner 2000b]
- N-methyl-DL-valine + O2 + H2O -> formaldehyde + DL-valine + H2O2; Streptomyces sp., Streptomyces sp. KB210-8SY, Bacillus sp. (in: Bacteria), Bacillus sp. (in: Bacteria) B-0618 [Inouye 1987, Matsuda 1987]
- N-methyl-L-alanine + O2 + H2O -> formaldehyde + L-alanine + H2O2; Thermomicrobium roseum, Thermomicrobium roseum DSM 5159 [Xin 2019]
- N-methyl-L-alanine + O2 + H2O <=> formaldehyde + L-alanine + H2O2; Corynebacterium sp. [Suzuki 1981]
- N-methyl-L-aspartate + O2 + H2O -> formaldehyde + L-aspartate + H2O2; Thermomicrobium roseum [Xin 2019]
- N-methyl-L-leucine + O2 + H2O -> formaldehyde + L-leucine + H2O2; Streptomyces sp., Streptomyces sp. KB210-8SY, Bacillus sp. (in: Bacteria), Bacillus sp. (in: Bacteria) B-0618, Thermomicrobium roseum, Thermomicrobium roseum DSM 5159 [Inouye 1987, Matsuda 1987, Xin 2019]
- N-methyl-L-phenylalanine + O2 + H2O -> formaldehyde + L-phenylalanine + H2O2; Thermomicrobium roseum [Xin 2019]
- N-methyl-L-tryptophan + O2 + H2O -> formaldehyde + L-tryptophan + H2O2; Thermomicrobium roseum, Thermomicrobium roseum DSM 5159 [Zheng 2018, Xin 2019]
- sarcosine + H2O + 2,6-dichlorophenolindophenol <=> glycine + formaldehyde + reduced 2,6-dichlorophenolindophenol; Corynebacterium sp. [Suzuki 1981]
- sarcosine + H2O + O2 -> glycine + formaldehyde + H2O2; Corynebacterium sp., Bacillus sp. (in: Bacteria), Bacillus sp. (in: Bacteria) BSD-8, Bacillus sp. BSD-8, Thermomicrobium roseum, Thermomicrobium roseum DSM 5159 [Mukouyama 2004, Guo 2006, Hassan-Abdallah 2005, Hassan-Abdallah 2006, Rebelo 2014, Tong 2016, Xin 2016, Tong 2013, Tong 2015, Zheng 2018]
- sarcosine + H2O + O2 -> glycine + formaldehyde + H2O2 (molecular dynamics investigation by random acceleration molecular dynamics simulations with an ensemble made of the bacterial monomeric sarcosine oxidase (2GF3), O2, and the inhibitor furoic acid to mimic sarcosine. The ensemble is solvated by in a periodic box, while an external tiny force acts randomly to expel O2 from the center of activation, located between residue K265 and the si face of the flavin ring of the flavin adenine dinucleotide cofactor, moving it toward the solvent); Bacillus sp. BSD-8 [Pietra 2015]
- sarcosine + H2O + O2 -> glycine + formaldehyde + H2O2 (the simulation method of Markovian milestoning molecular dynamics simulations is used to compute the entry and exit kinetics of O2 in the enzyme. The rate of flavin oxidation by O2 is likely not strongly limited by diffusion from the solvent to the active site. The predicted faster entry and slower exit of O2 for the bound state indicate a longer residence time within the enzyme, increasing the likelihood of collisions with the flavin isoalloxazine ring, a step required for reduction of molecular O2 and subsequent reoxidation of the flavin); Bacillus sp. (in: Bacteria) [Bucci 2016]
- sarcosine + H2O + phenazine methosulfate <=> glycine + formaldehyde + reduced phenazine methosulfate; Corynebacterium sp. [Suzuki 1981]
- sarcosine + H2O + potassium ferricyanide <=> glycine + formaldehyde + potassium ferrocyanide; Corynebacterium sp. [Suzuki 1981]
- sarcosine + O2 + H2O -> formaldehyde + glycine + H2O2; Thermomicrobium roseum, Thermomicrobium roseum DSM 5159 [Xin 2019]
- sarcosine + O2 + H2O -> glycine + formaldehyde + H2O2; Streptomyces sp., Streptomyces sp. KB210-8SY, Paenarthrobacter ureafaciens, Bacillus sp. (in: Bacteria), Bacillus sp. (in: Bacteria) B-0618, Achromobacter denitrificans, Arthrobacter sp., Arthrobacter sp. J5 J11, Corynebacterium sp., Cylindrocarpon didymum, Cylindrocarpon didymum M-1, Pseudomonas sp., Bacteria, Cricetulus griseus, Mus musculus [Inouye 1987, Ogushi 1988, Matsuda 1987, Kim 1987, Kim 1986, Schuman Jorns 1985, Suzuki 1981, Hayashi 1980a, Mori 1980, Patek 1972, Hayashi 1984, Hayashi 1983a, Hayashi 1983b, Kawamura-Konishi 1987, Frisell 1971, Kvalnes-Krick 1986, Chikayama 2000]

Cofactors:
- reconstructed SOX with a ligand modified at the 7- or 8-position, i.e. by a halogen atom, shows significantly different Km, kcat, relative specificity, optimal reaction temperature, and pH adaptability values compared with refolded SOX-FAD; Thermomicrobium roseum [Zheng 2018]
- cytochrome; Bacteria [Frisell 1971]
- FAD; Corynebacterium sp., Stenotrophomonas maltophilia, Corynebacterium sp. U-96 [Ida 2005a, Chen 2006, Lahham 2021, Hayashi 1983c]
- FAD (1 mol of covalently bound and 1 mol of noncovalently bound FAD per mol of enzyme); Corynebacterium sp. [Kvalnes-Krick 1986]
- FAD (binds both FAD and FMN. Residue Phe 339 is the cofactor binding site); Thermomicrobium roseum [Zheng 2018]
- FAD (contains 1 mol of noncovalently bound Flavin and 1 mol of covalently bound flavin per mole of enzyme); Corynebacterium sp. U-96 [Jorns 1985]
- FAD (covalent and non-covalent); Corynebacterium sp. U-96 [Saito 2007]
- FAD (covalently bound); Bacillus sp. (in: Bacteria) [Hassan-Abdallah 2008b, Zhao 2008]
- FAD (covalently bound to wild-type. Production of soluble apoenzyme lacking FAD by controlled expression in Escherichia coli. Reconstitution of enzyme by incubation with FAD. Autoflavinylation occurs in a reaction that proceeds via reduced flavin intermediate and requires only apoenzyme and FAD); Bacillus sp. (in: Bacteria) [Hassan-Abdallah 2005]
- FAD (flavoenzyme. The simulation method of Markovian milestoning molecular dynamics simulations is used to compute the entry and exit kinetics of O2 in the enzyme. The rate of flavin oxidation by O2 is likely not strongly limited by diffusion from the solvent to the active site. The predicted faster entry and slower exit of O2 for the bound state indicate a longer residence time within the enzyme, increasing the likelihood of collisions with the flavin isoalloxazine ring, a step required for reduction of molecular O2 and subsequent reoxidation of the flavin); Bacillus sp. (in: Bacteria) [Bucci 2016]
- FAD (flavoprotein, rate of FAD reduction, overview. Reduction of the bound FAD cofactor occurs, the electron transfers from the reduced FAD to the bound FMN cofactor, then the oxidized FAD is reduced again following EoxS complex formation); Corynebacterium sp. [Saito 2012]
- FAD (flavoprotein. The flavin is both covalently and non-covalently bound in a molar ratio of 1:1); Corynebacterium sp. U-96 [Watanabe 2015]
- FAD (noncovalently bound); Corynebacterium sp. [Mukouyama 2004]
- FAD (the beta subunit contains FAD); Corynebacterium sp. U-96 [Ida 2005b]
- FAD (the enzyme contains two mol FAD per mol enzyme (one covalently-bound and one none-covalently-bound)); Corynebacterium sp. U-96 [Hayashi 1980b]
- FAD (wild-type enzyme, noncovalently bound, recombinant enzyme, covalently bound); Bacillus sp. (in: Bacteria) [Guo 2006]
- FAD covalent flavin is 8alpha-(s-cysteinyl)FAD attached to Cys315; Bacillus sp. (in: Bacteria) [Wagner 1999]
- FAD covalently bound; Bacillus sp. (in: Bacteria) [Hassan-Abdallah 2008a]
- flavin; Bacillus sp. (in: Bacteria), Cylindrocarpon didymum, Bacteria [Matsuda 1987, Mori 1980, Frisell 1971]
- flavin (1 mol of covalently bound FMN and 1 mol of noncovalently bound FAD per mol of enzyme); Corynebacterium sp. [Mukouyama 2002]
- flavin (1 mol of covalently bound and 1 mol of noncovalently bound flavin per mol of enzyme); Corynebacterium sp. [Schuman Jorns 1985, Suzuki 1981, Hayashi 1980a]
- flavin (associated with 45000 Da subunit); Paenarthrobacter ureafaciens [Ogushi 1988]
- flavin (flavoenzyme with noncovalently bound flavin); Bacillus sp. (in: Bacteria) [Liu 2010]
- flavin (probably FAD); Pseudomonas sp. [Patek 1972]
- FMN; Corynebacterium sp., Stenotrophomonas maltophilia, Corynebacterium sp. U-96 [Ida 2005a, Chen 2006, Lahham 2021]
- FMN (1 molecle covalently bound to the tetrameric enzyme); Corynebacterium sp. [Mukouyama 2004]
- FMN (binds both FAD and FMN. Residue Phe 339 is the cofactor binding site); Thermomicrobium roseum [Zheng 2018]
- FMN (covalent); Corynebacterium sp. U-96 [Saito 2007]
- FMN (flavoprotein, overview. Reduction of the bound FAD cofactor occurs, the electron transfers from the reduced FAD to the bound FMN cofactor, then the oxidized FAD is reduced again following EoxS complex formation); Corynebacterium sp. [Saito 2012]
- FMN (present as covalent adduct with sulfide, probably a 4alpha-sulfide adduct stabilized by nearby residues. Model of the adduct and proposed mechanism); Stenotrophomonas maltophilia [Hynson 2006]
- FMN (the beta subunit contains FMN); Corynebacterium sp. U-96 [Ida 2005b]
- NAD+; Corynebacterium sp., Stenotrophomonas maltophilia [Mukouyama 2004, Ida 2005a, Chen 2006]
- NAD+ (1 mol of noncovalently bound NAD+ per mol of enzyme); Corynebacterium sp. [Mukouyama 2002]
- NAD+ (NAD+ is not involved in sarcosine oxidation or in redox equilibrium with the flavins. However, it has a critical effect on the folding and/or stability of the alpha subunit); Corynebacterium sp. U-96 [Lahham 2021]
- NAD+ (the alpha subunit contains NAD+); Corynebacterium sp. U-96 [Ida 2005b]
- tetrahydrofolate; Corynebacterium sp. [Kvalnes-Krick 1987]

References:
[Inouye 1987] Inouye, Y.; Nishimura, M.; Matsuda, Y.; Hoshika, H.; Iwasaki, H.; Hujimura, K.; Asano, K.; Nakamura, S. Purification and characterization of sarcosine oxidase of Streptomyces origin (1987), Chem. Pharm. Bull., 35, 4194-4202.
[Ogushi 1988] Ogushi, S.; Nagao, K.; Emi, S.; Ando, M.; Tsuru, D. Sarcosine oxidase from Arthrobacter urefaciens: Purification and some properties (1988), Chem. Pharm. Bull., 36, 1445-1450.
[Matsuda 1987] Matsuda, Y.; Hoshika, H.; Inouye, Y.; Ikuta, S.; Matsuura, K.; Nakamura, S. Purification and characterization of sarcosine oxidase of Bacillus origin (1987), Chem. Pharm. Bull., 35, 711-717.
[Kim 1987] Kim, J.M.; Shimizu, S.; Yamada, H. Crystallization and characterization of sarcosine oxidase from Alcaligenes denitrificans subsp. denitrificans (1987), Agric. Biol. Chem., 51, 1167-1168.
[Kim 1986] Kim, J.M.; Shimizu, S.; Yamada, H. Sarcosine oxidase involved in creatinine degradation in Alcaligenes denitrificans subsp. denitrificans J9 and Arthrobacter spp. J5 and J11 (1986), Agric. Biol. Chem., 50, 2811-2816.
[Schuman Jorns 1985] Schuman Jorns, M. Properties and catalytic function of the two nonequivalent flavins in sarcosine oxidase (1985), Biochemistry, 24, 3189-3194.
[Suzuki 1981] Suzuki, M. Purification and some properties of sarcosine oxidase from Corynebacterium sp. U-96 (1981), J. Biochem., 89, 599-607.
[Hayashi 1980a] Hayashi, S.; Nakamura, S.; Suzuki, M. Corynebacterium sarcosine oxidase: a unique enzyme having covalently-bound and noncovalently-bound flavins (1980), Biochem. Biophys. Res. Commun., 96, 924-930.
[Mori 1980] Mori, N.; Sano, M.; Tani, Y.; Yamada, H. Purification and properties of sarcosine oxidase from Cylindrocarpum didymum M-1 (1980), Agric. Biol. Chem., 44, 1391-1397.
[Patek 1972] Patek, D.R.; Dahl, C.R.; Frisell, W.R. Isolation of acid-nonextractable flavins from a bacterial sarcosine oxidase (1972), Biochem. Biophys. Res. Commun., 46, 885-891.
[Hayashi 1984] Hayashi, S. Mechanism of reduction of Corynebacterium sarcosine oxidase by dithiothreitol (1984), J. Biochem., 95, 1201-1207.
[Hayashi 1983a] Hayashi, S.; Suzuki, M.; Nakamura, S. Chemical modification of Corynebacterium sarcosine oxidase: role of sulfhydryl and histidyl groups (1983), J. Biochem., 94, 551-558.
[Hayashi 1983b] Hayashi, S.; Suzuki, M.; Nakamura, S. Steady-state kinetics and spectral properties of Corynebacterium sarcosine oxidase (1983), Biochim. Biophys. Acta, 742, 630-636.
[Kawamura-Konishi 1987] Kawamura-Konishi, Y.; Suzuki, H. Kinetic studies on the reaction mechanism of sarcosine oxidase (1987), Biochim. Biophys. Acta, 915, 346-356.
[Frisell 1971] Frisell, W.R. One-carbon metabolism in microorganisms. I. Oxidative demethylation in a sarcosine-utilizing bacterium (1971), Arch. Biochem. Biophys., 142, 213-222.
[Kvalnes-Krick 1986] Kvalnes-Krick, K.; Schuman Jorns, M. Bacterial sarcosine oxidase: Comparison of two multisubunit enzymes containing both covalent and noncovalent flavin (1986), Biochemistry, 25, 6061-6069.
[Shinabarger 1986] Shinabarger, D.L.; Braymer, H.D. Glyphosate catabolism by Pseudomonas Sp. strain PG2982 (1986), J. Bacteriol., 168, 702-707.
[Kvalnes-Krick 1987] Kvalnes-Krick, K.; Schuman Jorns, M. Interaction of tetrahydrofolate and other folate derivates with bacterial sarcosine oxidase (1987), Biochemistry, 26, 7391-7395.
[Wagner 1999] Wagner, M.A.; Khanna, P.; Jorns, M.S. Structure of the flavocoenzyme of two homologous amine oxidases: monomeric sarcosine oxidase and N-methyltryptophan oxidase (1999), Biochemistry, 38, 5588-5595.
[Trickey 1999] Trickey, P.; Wagner, M.A.; Jorns, M.S.; Mathews, F.S. Monomeric sarcosine oxidase: Structure of a covalently flavinylated amine oxidizing enzyme (1999), Structure, 7, 331-345.
[Ichikawa 1997] Ichikawa, T.; Sasaki, H.; Koike, H.; Nishiyama, M.; Koyama, Y.; Tanokura, M. Crystallization and preliminary crystallographic analysis of the sarcosine oxidase from Bacillus sp. NS-129 (1997), J. Struct. Biol., 120, 109-111.
[Chikayama 2000] Chikayama, M.; Ohsumi, M.; Yokota, S. Enzyme cytochemical localization of sarcosine oxidase activity in the liver and kidney of several mammals (2000), Histochem. Cell Biol., 113, 489-495.
[Nishiya 2000] Nishiya, Y. A mutant sarcosine oxidase in which activity depends on flavin adenine dinucleotide (2000), Protein Expr. Purif., 20, 95-97.
[Chlumsky 1993] Chlumsky, L.J.; Zhang, L.; Ramsey, A.J.; Jorns, M.S. Preparation and properties of recombinant corynebacterial sarcosine oxidase: evidence for posttranslational modification during turnover with sarcosine (1993), Biochemistry, 32, 11132-11142.
[Zhao 2002a] Zhao, G.; Jorns, M.S. Monomeric sarcosine oxidase: evidence for an ionizable group in the E.S complex (2002), Biochemistry, 41, 9747-9750.
[Zhao 2002b] Zhao, G.; Song, H.; Chen, Z.W.; Mathews, F.S.; Jorns, M.S. Monomeric sarcosine oxidase: role of histidine 269 in catalysis (2002), Biochemistry, 41, 9751-9764.
[Nishiya 1996] Nishiya, Y.; Imanaka, T. Analysis of interaction between the Arthrobacter sarcosine oxidase and the coenzyme flavin adenine dinucleotide by site-directed mutagenesis (1996), Appl. Environ. Microbiol., 62, 2405-2410.
[Nishiya 1995] Nishiya, Y.; Zuihara, S.; Imanaka, T. Active site analysis and stabilization of sarcosine oxidase by the substitution of cysteine residues (1995), Appl. Environ. Microbiol., 61, 367-370.
[Harris 2000] Harris, R.J.; Meskys, R.; Sutcliffe, M.J.; Scrutton, N.S. Kinetic studies of the mechanism of carbon-hydrogen bond breakage by the heterotetrameric sarcosine oxidase of Arthrobacter sp. 1-IN (2000), Biochemistry, 39, 1189-1198.
[Zhao 2000] Zhao, G.; Qu, J.; Davis, F.A.; Jorns, M.S. Inactivation of monomeric sarcosine oxidase by reaction with N-(cyclopropyl)glycine (2000), Biochemistry, 39, 14341-14347.
[Wagner 2000a] Wagner, M.A.; Trickey, P.; Chen, Z.W.; Mathews, F.S.; Jorns, M.S. Monomeric sarcosine oxidase: 1. Flavin reactivity and active site binding determinants (2000), Biochemistry, 39, 8813-8824.
[Wagner 2000b] Wagner, M.A.; Jorns, M.S. Monomeric sarcosine oxidase: 2. Kinetic studies with sarcosine, alternate substrates, and a substrate analogue (2000), Biochemistry, 39, 8825-8829.
[Eschenbrenner 2001] Eschenbrenner, M.; Chlumsky, L.J.; Khanna, P.; Strasser, F.; Jorns, M.S. Organization of the multiple coenzymes and subunits and role of the covalent flavin link in the complex heterotetrameric sarcosine oxidase (2001), Biochemistry, 40, 5352-5367.
[Mukouyama 2002] Mukouyama, E.B.; Ohsawa, H.; Suzuki, H. Cofactors in sarcosine oxidase from Corynebacterium sp. U-96 (2002), J. Protein Chem., 21, 59-64.
[Mukouyama 2004] Mukouyama, E.B.; Oguchi, M.; Kodera, Y.; Maeda, T.; Suzuki, H. Low pKa lysine residues at the active site of sarcosine oxidase from Corynebacterium sp. U-96 (2004), Biochem. Biophys. Res. Commun., 320, 846-851.
[Guo 2006] Guo, K.; Ma, X.; Sun, G.; Zhao, Y.; Li, X.; Zhao, W.; Kai, L. Expression and characterization of a thermostable sarcosine oxidase (SOX) from Bacillus sp. in Escherichia coli (2006), Appl. Microbiol. Biotechnol., 73, 559-566.
[Ida 2005a] Ida, K.; Moriguchi, T.; Suzuki, H. Crystal structure of heterotetrameric sarcosine oxidase from Corynebacterium sp. U-96 (2005), Biochem. Biophys. Res. Commun., 333, 359-366.
[Zhao 2005] Zhao, G.; Jorns, M.S. Ionization of zwitterionic amine substrates bound to monomeric sarcosine oxidase (2005), Biochemistry, 44, 16866-16874.
[Hassan-Abdallah 2005] Hassan-Abdallah, A.; Bruckner, R.C.; Zhao, G.; Jorns, M.S. Biosynthesis of covalently bound flavin: isolation and in vitro flavinylation of the monomeric sarcosine oxidase apoprotein (2005), Biochemistry, 44, 6452-6462.
[Zhao 2006] Zhao, G.; Jorns, M.S. Spectral and kinetic characterization of the michaelis charge transfer complex in monomeric sarcosine oxidase (2006), Biochemistry, 45, 5985-5992.
[Hassan-Abdallah 2006] Hassan-Abdallah, A.; Zhao, G.; Jorns, M.S. Role of the covalent flavin linkage in monomeric sarcosine oxidase (2006), Biochemistry, 45, 9454-9462.
[Chen 2006] Chen, Z.W.; Hassan-Abdulah, A.; Zhao, G.; Jorns, M.S.; Mathews, F.S. Heterotetrameric sarcosine oxidase: structure of a diflavin metalloenzyme at 1.85 A resolution (2006), J. Mol. Biol., 360, 1000-1018.
[Hynson 2006] Hynson, R.M.; Mathews, F.S.; Schuman Jorns, M. Identification of a stable flavin-thiolate adduct in heterotetrameric sarcosine oxidase (2006), J. Mol. Biol., 362, 656-663.
[Nagata 2005] Nagata, K.; Sasaki, H.; Ohtsuka, J.; Hua, M.; Okai, M.; Kubota, K.; Kamo, M.; Ito, K.; Ichikawa, T.; Koyama, Y.; Tanokura, M. Crystal structure of monomeric sarcosine oxidase from Bacillus sp. NS-129 reveals multiple conformations at the active-site loop (2005), Proc. Jpn. Acad. Ser. B Phys. Biol. Sci., 81, 220-224.
[Hassan-Abdallah 2008a] Hassan-Abdallah, A.; Zhao, G.; Jorns, M.S. Covalent flavinylation of monomeric sarcosine oxidase: identification of a residue essential for holoenzyme biosynthesis (2008), Biochemistry, 47, 1136-1143.
[Hassan-Abdallah 2008b] Hassan-Abdallah, A.; Zhao, G.; Chen, Z.W.; Mathews, F.S.; Schuman Jorns, M. Arginine 49 is a bifunctional residue important in catalysis and biosynthesis of monomeric sarcosine oxidase: a context-sensitive model for the electrostatic impact of arginine to lysine mutations (2008), Biochemistry, 47, 2913-2922.
[Zhao 2008] Zhao, G.; Bruckner, R.C.; Jorns, M.S. Identification of the oxygen activation site in monomeric sarcosine oxidase: role of lys265 in catalysis (2008), Biochemistry, 47, 9124-9135.
[Saito 2007] Saito, M.; Kanno, M.; Iizuka, H.; Suzuki, H. Kinetic studies on the role of Lys-171 and Lys-358 in the beta subunit of sarcosine oxidase from Corynebacterium sp. U-96 (2007), J. Biochem., 141, 799-815.
[Jorns 2010] Jorns, M.S.; Chen, Z.W.; Mathews, F.S. Structural characterization of mutations at the oxygen activation site in monomeric sarcosine oxidase (2010), Biochemistry, 49, 3631-3639.
[Moriguchi 2010] Moriguchi, T.; Ida, K.; Hikima, T.; Ueno, G.; Yamamoto, M.; Suzuki, H. Channeling and conformational changes in the heterotetrameric sarcosine oxidase from Corynebacterium sp. U-96 (2010), J. Biochem., 148, 491-505.
[Liu 2010] Liu, H.; Sun, G.; Ma, X.; Sun, L.; Lu, X.; Zhang, P. Purification and characterization of a sarcosine oxidase from Bacillus sp. BSD-8 (2010), Chin. J. Biotechnol., 26, 335-340.
[Lee 2012] Lee, S.; Jia, B.; Pham, B.P.; Shao, Y.; Kwak, J.M.; Cheong, G.W. Architecture and characterization of sarcosine oxidase from Thermococcus kodakarensis KOD1 (2012), Extremophiles, 16, 87-93.
[Pundir 2011] Pundir, C.; Chauhan, N.; Kumari, G.; Vandana, C. Immobilization of Arthrobacter sarcosine oxidase onto alkylamine and arylamine glass and its application in serum sarcosine determination (2011), Indian J. Biotechnol., 10, 219-223.
[Saito 2012] Saito, M.; Itoh, A.; Suzuki, H. Deuterium kinetic isotope effects in heterotetrameric sarcosine oxidase from Corynebacterium sp. U-96: the anionic form of the substrate in the enzyme-substrate complex is a reactive species (2012), J. Biochem., 151, 633-642.
[Rebelo 2014] Rebelo, T.S.; Pereira, C.M.; Sales, M.G.; Noronha, J.P.; Costa-Rodrigues, J.; Silva, F.; Fernandes, M.H. Sarcosine oxidase composite screen-printed electrode for sarcosine determination in biological samples (2014), Anal. Chim. Acta, 850, 26-32 .
[Watanabe 2015] Watanabe, G.; Nakajima, D.; Hiroshima, A.; Suzuki, H.; Yoneda, S. Analysis of water channels by molecular dynamics simulation of heterotetrameric sarcosine oxidase (2015), Biophys. Physicobiol., 12, 131-137 .
[Pietra 2015] Pietra, F. On the quest of dioxygen by monomeric sarcosine oxidase. A molecular dynamics investigation (2015), Chem. Biodivers., 12, 1163-1171 .
[Riedel 2013] Riedel, M.; Goebel, G.; Abdelmonem, A.M.; Parak, W.J.; Lisdat, F. Photoelectrochemical sensor based on quantum dots and sarcosine oxidase (2013), Chemphyschem, 14, 2338-2342 .
[Tong 2014] Tong, Y.; Xin, Y.; Yang, H.; Zhang, L.; Wang, W. Efficient improvement on stability of sarcosine oxidase via poly-lysine modification on enzyme surface (2014), Int. J. Biol. Macromol., 67, 140-146 .
[Tong 2016] Tong, Y.; Feng, S.; Xin, Y.; Yang, H.; Zhang, L.; Wang, W.; Chen, W. Enhancement of soluble expression of codon-optimized Thermomicrobium roseum sarcosine oxidase in Escherichia coli via chaperone co-expression (2016), J. Biotechnol., 218, 75-84 .
[Bucci 2016] Bucci, A.; Yu, T.Q.; Vanden-Eijnden, E.; Abrams, C.F. Kinetics of O2 entry and exit in monomeric sarcosine oxidase via Markovian Milestoning Molecular Dynamics (2016), J. Chem. Theory Comput., 12, 2964-2972 .
[Xin 2016] Xin, Y.; Zheng, M.; Wang, Q.; Lu, L.; Zhang, L.; Tong, Y.; Wang, W. Structural and catalytic alteration of sarcosine oxidase through reconstruction with coenzyme-like ligands (2016), J. Mol. Catal. B, 133, S250-S258.
[Tong 2013] Tong, Y.; Xin, Y.; Yang, H.; Zhang, L.; Tao, X.; Xu, H.; Wang, W. Novel affinity purification of monomeric sarcosine oxidase expressed in Escherichia coli (2013), J. Sep. Sci., 36, 3086-3092 .
[Tong 2015] Tong, Y.; Yang, H.; Xin, Y.; Zhang, L.; Wang, W. Novel integration strategy coupling codon and fermentation optimization for efficiently enhancing sarcosine oxidase (SOX) production in recombinant Escherichia coli (2015), World J. Microbiol. Biotechnol., 31, 707-716 .
[Kumar 2017] Kumar, P.; Jaiwal, R.; Pundir, C.S. An improved amperometric creatinine biosensor based on nanoparticles of creatininase, creatinase and sarcosine oxidase (2017), Anal. Biochem., 537, 41-49 .
[Lahham 2021] Lahham, M.; Jha, S.; Goj, D.; Macheroux, P.; Wallner, S. The family of sarcosine oxidases Same reaction, different products (2021), Arch. Biochem. Biophys., 704, 108868 .
[Ida 2005b] Ida, K.; Moriguchi, T.; Suzuki, H. Crystal structure of heterotetrameric sarcosine oxidase from Corynebacterium sp. U-96 (2005), Biochem. Biophys. Res. Commun., 333, 359-366 .
[Hayashi 1980b] Hayashi, S.; Nakamura, S.; Suzuki, M. Corynebacterium sarcosine oxidase A unique enzyme having covalently-bound and noncovalently-bound flavins (1980), Biochem. Biophys. Res. Commun., 96, 924-930 .
[Jorns 1985] Jorns, M.S. Properties and catalytic function of the two nonequivalent flavins in sarcosine oxidase (1985), Biochemistry, 24, 3189-3194 .
[Hayashi 1983c] Hayashi, S.; Suzuki, M.; Nakamura, S. Steady-state kinetics and spectral properties of Corynebacterium sarcosine oxidase (1983), Biochim. Biophys. Acta, 742, 630-646 .
[Wang 2018] Wang, Q.; Xin, Y.; Yang, H.; Tong, Y.; Wang, W. Deflavination of Bacillus sp. sarcosine oxidase and reconstitution of flavoproteins (2018), J. Food Sci. Biotechnol., 37, 909-914 .
[Zheng 2018] Zheng, M.; Hao, M.; Fan, G.; Zhang, Y.; Xin, Y.; Zhang, L. Preparation, reconstruction, and characterization of a predicted Thermomicrobium roseum sarcosine oxidase (2018), Mol. Catal., 455, 132-142 .
[Xin 2019] Xin, Y.; Hao, M.; Fan, G.; Zhang, Y.; Zhang, L. Soluble expression of Thermomicrobium roseum sarcosine oxidase and characterization of N-demethylation activity (2019), Mol. Catal., 464, 48-56 .
[Abe 2017] Abe, Y.; Shoji, M.; Nishiya, Y.; Aiba, H.; Kishimoto, T.; Kitaura, K. The reaction mechanism of sarcosine oxidase elucidated using FMO and QM/MM methods (2017), Phys. Chem. Chem. Phys., 19, 9811-9822 .
[Shoji 2020] Shoji, M.; Abe, Y.; Boero, M.; Shigeta, Y.; Nishiya, Y. Reaction mechanism of N-cyclopropylglycine oxidation by monomeric sarcosine oxidase (2020), Phys. Chem. Chem. Phys., 22, 16552-16561 .